Glyoxylate and dicarboxylate metabolism in Saccharomyces cerevisiae S288C
Subsystem of yeast-GEM, a genome-scale metabolic model of Saccharomyces cerevisiae S288C, version 9.1.1. It holds 10 reactions and 6 genes.

- 2 hydrogen peroxide => 2 H2O + oxygen in the cytoplasm. catalase (EC 1.11.1.6), encoded by CTT1 [YGR088W]. PMID 3536508. KEGG R00009; MetaNetX MNXR96455. KEGG ID curated (PR #220)
- 2 hydrogen peroxide => 2 H2O + oxygen in the peroxisome. catalase (EC 1.11.1.6), encoded by CTA1 [YDR256C]. PMID 9931255. KEGG R00009; MetaNetX MNXR96455.
- formate + NAD => CO2 + NADH in the cytoplasm. formate dehydrogenase (EC 1.2.1.2), encoded by FDH1 [YOR388C]. KEGG R00519; MetaNetX MNXR99475.
- isocitrate => glyoxylate + succinate in the cytoplasm. isocitrate lyase (EC 4.1.3.1, 4.1.3.30), encoded by ICL1 [YER065C]. KEGG R00479; MetaNetX MNXR191123.
- NAD + glycolate <=> glyoxylate + H+ + NADH in the cytoplasm. Glycolate:NAD+ oxidoreductase (EC 1.1.1.26), encoded by GOR1 [YNL274C]. KEGG R00717; MetaNetX MNXR100331. added after new annotation (PR #142)
- 3-oxalomalate(3-) <=> glyoxylate + oxaloacetate in the cytoplasm. 3-oxalomalate glyoxylate-lyase (oxaloacetate-forming) (EC 4.1.3.13), no gene assigned. KEGG R00477; MetaNetX MNXR106549. added after the Biolog update (PR #149); rhea:22032;3-oxalomalate(3-)_C Source
- CoA + H+ + 2-hydroxyglutarate <=> glyoxylate + H2O + propionyl-CoA in the cytoplasm. seed:rxn00681, no gene assigned. MetaNetX MNXR134240. metabolites observed in metabolomics data (PR #156) | model.S(400,3932) curated (PR #222) | model.S(601,3932) curated (PR #222) | model.S(610,3932) curated (PR #222)
- glyoxylate + H2O + propionyl-CoA => CoA + H+ + (2R,3S)-3-methylmalate in the cytoplasm. malate/beta-methylmalate synthase (EC 2.3.3.-), no gene assigned. MetaNetX MNXR121603. metabolites observed in metabolomics data (PR #156)
- ATP + CoA + Oxalate <=> AMP + diphosphate + Oxalyl-CoA in the peroxisome. oxalate:CoA ligase (AMP-forming) (EC 6.-.-.-), encoded by PCS60 [YBR222C]. KEGG R01558; MetaNetX MNXR102232. added after new annotation (PR #142)
- H2O + 2-phosphoglycolate => phosphate + glycolate in the cytoplasm. 2-phosphoglycolate phosphohydrolase (EC 3.1.3.18), no gene assigned. KEGG R01334; MetaNetX MNXR102543. added after the Biolog update (PR #149); rhea:14369;2-phosphoglycolate_P Source